Organism: Porphyromonas gingivalis (strain ATCC BAA-308 / W83)

Sub-pathway: S-adenosyl-L-methionine from L-methionine
Step 1 of 1: S-adenosylmethionine synthase, gene metK (PG_1896), UniProt Q7MTQ0, EC 2.5.1.6
  L-methionine + ATP + H2O = S-adenosyl-L-methionine + phosphate + diphosphate [RHEA:21080]
  Cofactors: Mg(2+), K(+)
  Location: Cytoplasm
  Evidence for the pathway: by sequence model

Pathway: S-adenosyl-L-methionine biosynthesis (amino-acid biosynthesis) in Porphyromonas gingivalis (strain ATCC BAA-308 / W83).
